Target: PELI1
Organism: Homo sapiens
Identifier: Q96FA3
Protein name: E3 ubiquitin-protein ligase pellino homolog 1

Regulation collected from pathway and interaction resources:
- IRAK1 (Interleukin-1 receptor-associated kinase 1) activates PELI1 [BioGRID, HINT, HPRD, InnateDB, IntAct, NetPath, PhosphoPoint, PhosphoSite, SIGNOR, SPIKE, Wang, iPTMnet; PMID 19081057, 12496252, 16884718, 16951688, 17997719, 19264966, 21204785, 28512203, 17675297, 26082489, 17145710]
- IRAK4 (Interleukin-1 receptor-associated kinase 4) activates PELI1 [HINT, HPRD, HuRI, InnateDB, IntAct, NetPath, PhosphoPoint, PhosphoSite, SIGNOR, SPIKE, Wang, iPTMnet; PMID 12496252, 17997719, 19264966, 21204785, 28512203, 17675297, 32296183, 17145710]
- SMAD6 (SMAD family member 6) activates PELI1 [InnateDB, SIGNOR, SignaLink3; PMID 16951688, 19352540, 23331499]
- TBK1 (Serine/threonine-protein kinase TBK1) acts on PELI1 [InnateDB, PhosphoSite, iPTMnet; PMID 26082489, 19264966, 21204785]
- DAPK1 (Death-associated protein kinase 1) inhibits PELI1 [PhosphoSite, REACH, SIGNOR, Sparser; PMID 33052227]
- EGFR (Epidermal growth factor receptor) activates PELI1 [SIGNOR; PMID 36841821]
- Signalling regulators without a cited paper, each acts on PELI1: IKBKE [PhosphoSite, iPTMnet]
- E2F4 (Transcription factor E2F4) regulates transcription of PELI1 [HTRIdb; PMID 17531812]
- FOXP3 (Forkhead box protein P3) regulates transcription of PELI1 [HTRIdb; PMID 20554955]
- hsa-miR-21 targets the mRNA of PELI1 [miRecords; PMID 20167875]
- Phosphorylation at Ser39 by DAPK1 [PhosphoSite, REACH, SIGNOR, Sparser; PMID 33052227]
- Phosphorylation at Ser70 by IRAK1 [PhosphoSite]; IRAK4 [PhosphoSite]
- Phosphorylation at Ser76 by IRAK1 [PhosphoSite, SIGNOR; PMID 12496252, 19264966]; IRAK4 [PhosphoSite, SIGNOR; PMID 19264966]; TBK1 [PhosphoSite]; IKBKE [PhosphoSite]
- Phosphorylation at Ser78 by IRAK1 [PhosphoSite, SIGNOR; PMID 12496252, 19264966]; IRAK4 [PhosphoSite, SIGNOR; PMID 19264966]
- Phosphorylation at Thr80 by IRAK1 [PhosphoSite, SIGNOR; PMID 19264966]; IRAK4 [PhosphoSite, SIGNOR; PMID 19264966]; TBK1 [PhosphoSite]; IKBKE [PhosphoSite]
- Phosphorylation at Ser82 by IRAK1 [PhosphoSite, SIGNOR; PMID 12496252, 19264966]; IRAK4 [PhosphoSite, SIGNOR; PMID 19264966]
- Phosphorylation at Thr86 by IRAK1 [PhosphoSite, SIGNOR; PMID 12496252, 19264966]; IRAK4 [PhosphoSite, SIGNOR; PMID 19264966]
- Phosphorylation at Ser125 by IRAK1 [PhosphoSite]
- Phosphorylation at Thr127 by IRAK1 [PhosphoSite]; IRAK4 [PhosphoSite]
- Phosphorylation at Tyr154 by EGFR [SIGNOR; PMID 36841821]
- Phosphorylation at Thr264 by EGFR [SIGNOR; PMID 36841821]
- Phosphorylation at Thr288 by IRAK1 [PhosphoSite, SIGNOR; PMID 12496252, 19264966]; IRAK4 [PhosphoSite, SIGNOR; PMID 19264966]; TBK1 [PhosphoSite]; IKBKE [PhosphoSite]
- Phosphorylation at Ser293 by IRAK1 [PhosphoSite, SIGNOR; PMID 12496252, 19264966]; IRAK4 [PhosphoSite, SIGNOR; PMID 19264966]; TBK1 [PhosphoSite]; IKBKE [PhosphoSite]
- Binding partners, no direction known: TRAF6 [HINT, InnateDB, NetPath, SPIKE, Wang; PMID 12496252, 12804775, 16951688, 17145710]; UBE2N [HINT, InnateDB; PMID 21204785, 25260751, 36179399, 19734906]

Intercellular roles and location: intracellular
SIGNOR pathways: IL1 Signaling 
NetPath pathways: Interleukin-1 (IL-1)
SignaLink pathways: JAK/STAT; TGF